Relations of Homo sapiens CIART in Comparative Toxicogenomics Database, through Pathway Commons
This database curates links between chemicals and genes. Its gene-to-gene pairs are inferred by rule, often only because both genes are linked to the same chemical, so the cited papers may not show a direct effect.

CIART has its expression controlled by NOG [PMID 27188386].
CIART has its state changed by AQP7 [PMID 11972053, 32406909]; AQP9 [PMID 11972053, 19341753, 32406909]; AS3MT [PMID 28537708, 32406909]; CTSL [PMID 23968587, 32406909]; GSTO1 [PMID 16930657, 32406909]; PNP [PMID 12928150, 19248796, 32406909]; SLCO1B1 [PMID 16479312, 32406909].
CIART is affected by (-)-epigallocatechin 3-gallate [PMID 22079256]; 4,4'-sulfonyldiphenol [PMID 27685785, 33297965]; BKM120 [PMID 36139627]; Lactic Acid [PMID 30851411]; N(alpha)-methyl-L-tryptophan [PMID 31054353]; N-methyl-4-phenylpyridinium [PMID 32870474]; arsenite(3-) [PMID 23974009, 32406909]; benzo[a]pyrene [PMID 27195522, 27901495, 30453624]; bisphenol A [PMID 25181051, 29275510]; cadmium atom [PMID 24376830]; carbamazepine [PMID 25979313]; copper(II) sulfate [PMID 19549813]; cyclosporin A [PMID 27989131]; dioxygen [PMID 24236059]; dorsomorphin [PMID 27188386]; doxorubicin [PMID 29803840]; entinostat [PMID 32870474]; iron dichloride [PMID 35984750]; lead(0) [PMID 19921347]; paracetamol [PMID 21420995, 33387578]; potassium chromate [PMID 22079256]; rotenone [PMID 32870474]; silicon dioxide [PMID 25895662]; sotorasib [PMID 36139627]; temozolomide [PMID 31758290].
CIART is affected by trametinib [PMID 36139627]; valproic acid [PMID 23179753, 24383497, 25979313, 26272509, 27188386, 28001369 and 1 more].
CIART is in a complex with G3BP1.